CHODL-AS1 (Homo sapiens): relations recorded in Comparative Toxicogenomics Database

CHODL-AS1 is affected by benzo[a]pyrene [PMID 27901495].